Pathway figure: ROS, elicitor and hormone regulation of O3-induced CRKs
Paper: Transcriptional regulation of the CRK/DUF26 group of Receptor-like protein kinases by ozone and plant hormones in Arabidopsis. Michael Wrzaczek, et al. BMC Plant Biol. 2010;10:95-95. PMC3095361, F9
Text mining of the figure suggests these Homo sapiens genes: NPR1, TF, DND1

Caption: ROS, elicitor and hormone regulation of O3-induced CRKs. O3 enters the leaves through the stomata and immediately reacts with components of the cell wall to generate ROS. O3 and the ROS induce an active production of ROS in the apoplast which is at least partly depending on membrane bound NADPH oxidases (RBOH), which produce . Similar ROS production in the apoplast takes place after infection of a plant with a pathogen or treatments with pathogen derived elicitors (PAMPs). ROS is hypothetically perceived via a "ROS receptor" which could sense ROS directly via protein modification, or via sensing of modified apoplastic proteins or other molecules that react with ROS. The perception of ROS initiates down-stream signalling events. H2O2 is also able to cross the plasma membrane and enter the cells. Inside the cell, the signalling pathway is split into two pathways. In the ROS pathway DND1/CNGC2 mediates a required step of the signalling pathway and JA and ET act as positive regulators, and SA and NPR1 are negative regulators. In the SA pathway ROS or pathogens activate SA biosynthesis via ICS1; and NPR1 is a required component. Since NPR1 is a positive regulator of the SA pathway and a negative regulator of the ROS pathway this implies that the separate signalling pathway use different transcription factors and promoter elements to regulate CRK expression, although it might be possible that two different transcription factors could converge on the same promoter element. In addition the pleiotropic nature of the dnd1 mutant, including high SA-levels, could change the place of DND1/CNGC2 in the model - constitutive SA signalling in dnd1 may limit the possibility for O3 to activate the ROS pathway. Through the transcription factors EIN3 and EIL1 ET can repress SID2/ICS1 expression and SA levels. Increased ROS production in the chloroplast activates separate signalling pathway(s) leading to repression of CRK expression. One of these pathways could involve ABA and negative cross talk with the SA pathway.
